microRNA: hsa-miR-671-3p
Species: Homo sapiens
Database: DIANA-TarBase

Experimentally supported targets (45):
- ALDH18A1 (aldehyde dehydrogenase 18 family member A1)
- ASB8 (ankyrin repeat and SOCS box containing 8)
- ATXN2L (ataxin 2 like)
- AZIN1 (antizyme inhibitor 1)
- BCAT2 (branched chain amino acid transaminase 2)
- CASC3 (CASC3 exon junction complex subunit)
- CLIP4 (CAP-Gly domain containing linker protein family member 4)
- COL1A1 (collagen type I alpha 1 chain)
- CTIF (cap binding complex dependent translation initiation factor)
- CTNNA1 (catenin alpha 1)
- CUL5 (cullin 5)
- DDX21 (DExD-box helicase 21)
- FOXK1 (forkhead box K1)
- FTO (FTO alpha-ketoglutarate dependent dioxygenase)
- GLG1 (golgi glycoprotein 1)
- GLUD2 (glutamate dehydrogenase 2)
- GPRASP1 (G protein-coupled receptor associated sorting protein 1)
- GRB10 (growth factor receptor bound protein 10)
- H4C3 (H4 clustered histone 3)
- HMG20A (high mobility group 20A)
- HUS1 (HUS1 checkpoint clamp component)
- INIP (INTS3 and NABP interacting protein)
- IRF2BP2 (interferon regulatory factor 2 binding protein 2)
- LGALS3BP (galectin 3 binding protein)
- MADD (MAP kinase activating death domain)
- MAN1B1 (mannosidase alpha class 1B member 1)
- MLXIP (MLX interacting protein)
- NHS (NHS actin remodeling regulator)
- NIN (ninein)
- PATZ1 (POZ/BTB and AT hook containing zinc finger 1)
- PLEKHA6 (pleckstrin homology domain containing A6)
- POLI (DNA polymerase iota)
- PRKX (protein kinase cAMP-dependent X-linked catalytic subunit)
- PTPRD (protein tyrosine phosphatase receptor type D)
- PVR (PVR cell adhesion molecule)
- RASGRF1 (Ras protein specific guanine nucleotide releasing factor 1)
- RREB1 (ras responsive element binding protein 1)
- SCAF11 (SR-related CTD associated factor 11)
- SEMA5A (semaphorin 5A)
- TNPO3 (transportin 3)
- TRAF2 (TNF receptor associated factor 2)
- U2AF2 (U2 small nuclear RNA auxiliary factor 2)
- UTP18 (UTP18 small subunit processome component)
- XKR4 (XK related 4)
- ZBTB4 (zinc finger and BTB domain containing 4)
